MNXR149470: ent-kaur-16-ene,[reduced NADPH---hemoprotein reductase]:oxygen oxidoreductase (hydroxylating)

Reaction: ent-kaur-16-en-19-al + [Reduced NADPH---hemoprotein reductase] + O2 = ent-kaur-16-en-19-oate + [Oxidized NADPH---hemoprotein reductase] + H2O
Not balanced or not checked.
EC numbers: 1.14.14.86 (ent-kaurene monooxygenase)

The same reaction in each source database:
- KEGG R06293 (ent-kaur-16-ene,[reduced NADPH---hemoprotein reductase]:oxygen oxidoreductase (hydroxylating)): Kaur-16-en-18-al + [Reduced NADPH---hemoprotein reductase] + Oxygen <=> Kaur-16-en-18-oic acid + [Oxidized NADPH---hemoprotein reductase] + H2O
